Pathway figure: CRAC channel regulation by multiple Ca2+-sensing molecules in the ER and cytoplasm
Paper: Orai1-NFAT Signalling Pathway Triggered by T Cell Receptor Stimulation. Sonal Srikanth, et al. Mol Cells. 2013 Mar 31;35(3):182-194. PMC3887911, F4
Candidate Homo sapiens genes, from OCR of the figure and alias matching: ORAI1, CRACR2A, STIM1

Caption: CRAC channel regulation by multiple Ca2+-sensing molecules in the ER and cytoplasm. (A) Schematic showing a possible mechanism of CRAC channel regulation. Under resting conditions, Orai1 and STIM1 are distributed at the PM and the ER membrane. Junctate is located at ER-PM junctions in a Ca2+-bound form via its ER-luminal EF hand domain (indicated in gray). Cytoplasmic Ca2+ sensors such as CRACR2A and calmodulin are not bound to Ca2+ in resting conditions. (B) Upon store depletion, STIM1 oligomerizes by sensing ER Ca2+ depletion with its ER-luminal EF-hand domain, and translocates to form clusters at the ER-PM junctions. By physical interactions with Orai1 through the CAD/SOAR domain (depicted in red), clustered STIM1 recruits and activates Orai1 in the ER-PM junctions. During the process, junctate loses bound Ca2+ and supports STIM1 recruitment into ER-PM junctions. CRACR2A is recruited into the Orai1-STIM1 complex to stabilize their interactions. (C) Following the increase of cytoplasmic [Ca2+], CRACR2A dissociates from the Orai1-STIM1 complex. Ca2+-bound calmodulin interacts with the N terminus of Orai1 and inactivates the channel via a mechanism called fast inactivation. The slow inactivation of CRAC channels depends on Ca2+ entry and interaction with SARAF. After channel inactivation, once the ER is refilled with Ca2+, Orai1 and STIM1 return to the resting status.
